Pathway figure: The Wnt/Beta-catenin signaling pathway and the oncology-indication drug candidates discussed in the paper
Paper: Targeting the Wnt pathways for therapies. Artem Blagodatski, et al. Mol Cell Ther. 2014;2:28. PMC4452063, Figure 1
Possible Homo sapiens genes, matched automatically to the figure's text: SFRP2, LRP6, LRP5, CTNNB1, APC, BCL9

Caption: Schematic representation of the Wnt/β-catenin signaling pathway and the oncology-indication drug candidates discussed in the paper. The molecular targets (where known) of the small molecule and antibody-based drug candidates are shown.
